PflR regulon
Shewanella putrefaciens CN-32, RegPrecise 3

Biological process: Formate metabolism
Effector: Formate
Regulator family: LysR
Regulator locus tag: Sputcn32_2375
Regulog: PflR - Shewanellaceae
Regulator type: Transcription factor
Regulation mode: activator (repressor)
Size: 3 genes in 3 operons
Method: comparative genomics reconstruction; positions are relative to the first gene's start codon

Regulated operons:
Operon pflR
  Site: TATCAATAAAATTGATA at -58 (score 5.9)
  pflR (Sputcn32_2375): Predicted transcriptional regulator for formate metabolism, LysR family
Operon pflX
  Site: TTTCAGATTTATTGATA at -262 (score 5.1)
  pflX (Sputcn32_2377): hypothetical protein
Operon focA
  Site: TATCAGGGTTATTGATG at -163 (score 5.1)
  focA (Sputcn32_2376): Formate efflux transporter (TC 2.A.44 family)
